Betaine biosynthesis via choline pathway in Pseudomonas aeruginosa (strain UCBPP-PA14)

Class: Amine and polyamine biosynthesis

Regulator: HTH-type transcriptional regulator BetI, gene betI (PA14_70970), UniProt Q02DY8
  Function: Repressor involved in the biosynthesis of the osmoprotectant glycine betaine. It represses transcription of the choline transporter BetT and the genes of BetAB involved in the synthesis of glycine betaine (By similarity).

Sub-pathway: betaine aldehyde from choline (cytochrome c reductase route)
Step 1 of 1: Oxygen-dependent choline dehydrogenase, gene betA (PA14_70940), UniProt Q02DZ0, EC 1.1.99.1, 1.2.1.8
  choline + A = betaine aldehyde + AH2 [RHEA:17433]
  betaine aldehyde + NAD(+) + H2O = glycine betaine + NADH + 2 H(+) [RHEA:15305]
  Cofactors: FAD
  Evidence for the pathway: by sequence model

Sub-pathway: betaine from betaine aldehyde
Step 1 of 1: Betaine aldehyde dehydrogenase, gene betB (PA14_70950), UniProt Q02DY9, EC 1.2.1.8
  betaine aldehyde + NAD(+) + H2O => glycine betaine + NADH + 2 H(+) [RHEA:15305]
  Cofactors: K(+)
  Evidence for the pathway: by sequence model
